Reaction catalysed:
- dammarenediol-II + reduced [NADPH--hemoprotein reductase] + O2 = (20S)-protopanaxadiol + oxidized [NADPH--hemoprotein reductase] + H2O + H(+)
Rhea reactions: dammarenediol-II + reduced [NADPH--hemoprotein reductase] + O2 = (20S)-protopanaxadiol + oxidized [NADPH--hemoprotein reductase] + H2O + H(+) (RHEA:38579)
Cofactors recorded on its proteins: heme (1)
Pathways recorded on its proteins:
- Secondary metabolite biosynthesis; terpenoid biosynthesis (1)

Swiss-Prot proteins (1 in 1 organisms):
- Panax ginseng (Korean ginseng): CYP716A47 (H2DH16)

This is EC 1.14.14.120, dammarenediol 12-hydroxylase.
Other names: CYP716A47; protopanaxadiol synthase
Class: Oxidoreductases (EC 1.-.-.-) > Acting on paired donors, with incorporation or reduction of molecular oxygen. The oxygen incorporated need not be derived from O2 (EC 1.14.-.-) > With reduced flavin or flavoprotein as one donor, and incorporation of one atom of oxygen (EC 1.14.14.-)
Comments:
- A cytochrome P450 (heme-thiolate) protein isolated from ginseng (Panax ginseng).
- Involved in the biosynthetic pathway of ginsenosides.
- Formerly EC 1.14.13.183.
